Complex: High-throughput cluster 145
Organism: Saccharomyces cerevisiae S288C
Source: YHTP2008, clusters from affinity purification and mass spectrometry

Subunits:
LSG1
NMD3
REI1